Signaling pathways used by GH to regulate growth and metabolism
Estrogens Regulate the Hepatic Effects of Growth Hormone, a Hormonal Interplay with Multiple Fates. Leandro Fernández-Pérez, et al. Front Endocrinol (Lausanne). 2013;4:66. PMC3670000, F2

Schematic representation of signaling pathways used by GH to regulate growth and metabolism. GH binds to a preformed GHR dimmer which results in activation of JAK2 tyrosine kinase bound to the receptor box 1 sequence proximal to the membrane. Simultaneously, Src kinase is also activated. Canonical protein-tyrosine kinase JAK2 signaling via STAT5 involves phosphorylation of key tyrosine residues in the cytoplasmic domain of GHR, which bind the Src homology 2 (SH2) domain of STAT5a/b, recruiting STATs to the activated JAK2 and thus facilitating their tyrosine phosphorylation and subsequent dimerization through their SH2 motifs. Dimerized STAT5 translocates to the nucleus to regulate gene transcription. STAT1 and STAT3 undergo direct tyrosine phosphorylation by JAK2 without the requirement for receptor binding. ERK can be activated either by SRC and/or PLCγ and Ras, or by JAK2 via the adaptors SHC, GRB, and SOS. JNK is activated by SRC. The PtdIns 3-kinase and the serine-threonine-protein kinase mTOR pathway is activated by JAK2 via IRS phosphorylation. These signaling pathways influence, directly or indirectly, transcription of genes involved in growth and metabolism. ERK, extracellular signal-regulated kinase; FAK, focal adhesion kinase; Grb, growth factor receptor-bound protein; IRS, insulin receptor substrate; JAK2, Janus kinase 2; JNK, c-Jun N-terminal kinase; MEK, dual specificity mitogen-activated protein kinase kinase 2; mTOR, mammalian target of rapamycin; PI3K, phosphoinositide 3-kinase; PKC, protein kinase C; PLCγ, phospholipase Cγ; SHC, SH2-domain containing transforming protein; SOCS, suppressor of cytokine signaling; SOS, son of sevenless; SRC, proto-oncogene tyrosine-protein kinase Src; STAT, signal transducer and activator of transcription.

Candidate Homo sapiens genes, from OCR of the figure and alias matching: JAK2, SRC, GRB2, STAT1, STAT3, MTOR
